One subsystem of iPC815, a genome-scale metabolic model of Yersinia pestis CO92: 281 reactions.

Boundary reactions, extracellular space, both ways: L-Cysteine; Fe2+; Calcium; Citrate; Chloride; L-Lysine; D-Glucose; L-Methionine; Magnesium; Glycine; Manganese; L-Tyrosine; H2O; O2; L-Phenylalanine; Phosphate; H+; (R)-Pantothenate; Potassium; Sulfate; Thiamin.
Boundary reactions, extracellular space, leaves the system: Cytidine; Deoxyadenosine; D-Alanine; DAMP; 1,5-Diaminopentane; Decanoate (n-C10:0); DCMP; Deoxycytidine; Dodecanoate (n-C12:0); 2-Dehydro-3-deoxy-D-gluconate; DGMP; Deoxyguanosine; Dihydroxyacetone; DIMP C10H12N4O7P; Deoxyinosine; D-Lactate; D-Cysteine; Dimethyl sulfoxide; Dimethyl sulfide; Dopamine; D-Serine; DTMP; Cu+; Hydrogen cyanide; (R)-Propane-1,2-diol; (S)-Propane-1,2-diol; 1,4-alpha-D-glucan; 2',3'-Cyclic AMP; 2',3'-Cyclic CMP; 2',3'-Cyclic GMP; 2',3'-Cyclic UMP; 2,3-diaminopropionate; Meso-2,6-Diaminoheptanedioate; 3,4-Dihydroxyphenylacetaldehyde; 3 AMP; 3 CMP; Guanosine 3 phosphate; L-alanine-D-glutamate-meso-2,6-diaminoheptanedioate; 3 UMP; 4-Hydroxyphenylacetaldehyde; L-alanine-D-glutamate-meso-2,6-diaminoheptanedioate-D-alanine; 5-Dehydro-D-gluconate; 4-Aminobutanoate; Acetoacetate; Acetaldehyde; N-Acetyl-D-galactosamine 1-phosphate; N-Acetyl-D-galactosamine; N-Acetyl-D-glucosamine 1-phosphate; N-Acetyl-D-glucosamine; N-Acetyl-D-mannosamine; N-Acetylmuramate; N-Acetylneuraminate; 4-Amino-4-deoxy-L-arabinose modified core oligosaccharide lipid A; O-Acetyl-L-serine; Acetate; Adenine; Cyanate; DUMP; Deoxyuridine; Adenosine; Adenosylcobalamin; Agmatine; 2-Oxoglutarate; D-Alanyl-D-alanine; L-Alanine; D-Allose; Ethanolamine; Ethanesulfonate; Ethanol; Allantoin; AMP; N-Acetyl-D-glucosamine(anhydrous)N-Acetylmuramic acid; L-Arabinose; D-Fructose 6-phosphate; Formaldehyde; L-Arginine; L-Ascorbate; L-Asparagine; Fe(III)dicitrate; Ferric 2,3-dihydroxybenzoylserine; Fe(III)hydroxamate; Arsenite; L-Aspartate; Iron (Fe3+); Ferrichrome; Beta-Alanine; Butanesulfonate; Fe-enterobactin; Butyrate (n-C4:0); Generic ferrioxamine-Fe-III; Formate; Fructoselysine; D-Fructose; D-Fructuronate; Cobinamide; Cob(I)alamin; Cadmium; Cys Gly; Choline; CMP; CO2; Co2+; L-Fucose; Fumarate; Core oligosaccharide lipid A; Coprogen; L-Carnitine; Cytosine; D-Glucose 1-phosphate; Sn-Glycero-3-phosphocholine; Copper; Trehalose; Sn-Glycero-3-phosphoethanolamine; Glycerophosphoglycerol; Sn-Glycero-3-phospho-1-inositol; Glycerophosphoserine; D-Glucose 6-phosphate; Alpha-D-Galactose 1-phosphate; Lactose; L-Leucine; L-Tryptophan; L-Lactate; Beta D-Galactose; Thiosulfate; L-Galactonate; D-Galactonate; L-Lyxose; D-Malate; L-Malate; Maltohexaose; Maltopentaose; Maltose; D-Galactarate; D-Galactose; Galactitol; D-Galacturonate; D-Glucosamine 6-phosphate; D-Glucosamine; Maltotriose; Maltotetraose; Tetradecanoate (n-C14:0); D-Mannose 6-phosphate; 2(alpha-D-Mannosyl)-D-glycerate; Gamma-butyrobetaine; GDP; D-Gluconate; D-Glucarate; D-Mannose; Melibiose; Tetradecenoate (n-C14:1).
Boundary reactions, extracellular space, leaves the system: D-Glucuronate 1-phosphate; D-Methionine; L-Methionine Sulfoxide; D-Glucuronate; Tungstate; L-Glutamine; L-methionine-R-sulfoxide; L-Glutamate; D-Glyceraldehyde; Tyramine; Glycine betaine; Myo-Inositol hexakisphosphate; S-Methyl-L-methionine; Glycerol 2-phosphate; Phosphotyrosine; Glycerol 3-phosphate; (R)-Glycerate; Glycolate; Glycerol; D-Mannitol; Molybdate; Methanesulfonate; Nitrous oxide; Nicotinate; Sodium; GMP; Guanosine; Oxidized glutathione; Ammonium; Nickel; Reduced glutathione; NMN; GTP; Nitrite; Nitrate; Nitric oxide; Hydrogen peroxide; Hydrogen sulfide; Hydrogen; Superoxide anion; UDP-N-acetyl-D-glucosamine; Octadecanoate (n-C18:0); Octadecenoate (n-C18:1); 3-hydroxycinnamic acid; UDP-N-acetyl-D-galactosamine; Hexadecanoate (n-C16:0); Hexadecenoate (n-C16:1); Octanoate (n-C8:0); Ornithine; Orotate; Phenylacetaldehyde; Phenethylamine; Protoheme; Mercury charged 2; L-Histidine; L-Homoserine; 3-(3-hydroxy-phenyl)propionate; Hexanoate (n-C6:0); Hypoxanthine; Propanal; Propionate (n-C3:0); L-Idonate; UDPgalactose; L-Isoleucine; IMP; Indole; Myo-Inositol; Phenylpropanoate; Phosphonate; L-Prolinylglycine; L-Proline; Isethionic acid; UDP-D-glucuronate; Psicoselysine; O-Phospho-L-serine; UDPglucose; Putrescine; Pyruvate; UMP; Alpha-D-Ribose 5-phosphate; Uracil; D-Ribose; L-Rhamnose; Uridine; D-Sorbitol; L-Serine; Shikimate; Sulfur dioxide; Sulfite; Spermidine; L-Valine; Succinate; Sulfoacetate; L-tartrate; Xanthine; Taurine; Thiocyanate; Xanthosine 5'-phosphate; Thymidine; L-Threonine O-3-phosphate; Xanthosine; L-Threonine; Thymine; Trimethylamine N-oxide; D-Xylose; Trimethylamine; L-Xylulose; Zinc; Urea; Iron.

Subsystem: Extracellular exchange